Enzyme: Transferred to 1.1.1.205
EC 1.2.1.14
Class: Oxidoreductases > Acting on the aldehyde or oxo group of donors > With NAD+ or NADP+ as acceptor

Comment:
  Transferred entry: IMP dehydrogenase. Now EC 1.1.1.205, IMP dehydrogenase

History:
  EC 1.2.1.14 created 1961, deleted 1984
